Complex: Heterotrimeric G protein complex (GNAS-L, GNB4, GNG5)
Species: Homo sapiens
Database: CORUM
Description: GNAS is alternatively spliced, the variant in this complex is GNAS-L.
Synonyms: GNAS-L-GNB4-GNG5 complex; G protein alpha-beta-gamma trimer; G-protein alpha(s)-L-beta4-gamma5 complex
Functions: heterotrimeric G-protein complex; signal transduction; regulation of G protein-coupled receptor signaling pathway
Cell line: Sf9 cells
Purification: coimmunoprecipitation
Reference: PMID 25733868

Subunits (3):
- GNG5 (G protein subunit gamma 5): Guanine nucleotide-binding protein G(I)/G(S)/G(O) subunit gamma-5
- GNB4 (G protein subunit beta 4): Guanine nucleotide-binding protein subunit beta-4
- GNAS (GNAS complex locus): Guanine nucleotide-binding protein G(s) subunit alpha isoforms short
